K 7174
Mus musculus, Comparative Toxicogenomics Database, MeSH C410337

K 7174 results in increased expression of mRNA:
- Gdf15 (PMID 24086573)

K 7174 results in decreased expression of mRNA:
- Hamp (PMID 24086573)
